# CDC34
Type: protein
Organism: Homo sapiens
Identifier: P49427
Protein name: Ubiquitin-conjugating enzyme E2 R1

Curated causal relations that act on it:
1. CSNK2A1 (Casein kinase II subunit alpha) down-regulates the activity of CDC34 by phosphorylation at Ser203 (APAPDEGsDLFYDDY), Ser236 (DDSGTEEs), Ser222 (EVEEEADsCFGDDED), Ser231 (FGDDEDDsGTEES), Thr233 (DDEDDSGtEES).
  Evidence (PMID 11546811; Homo sapiens, HeLa cell): The ubiquitin-conjugating enzyme, cdc34, has been implicated in the ubiquitination of a number of vertebrate substrates, including p27(kip1), ikappabalpha, wee1, and myod. We show that mammalian cdc34 is a phosphoprotein that is phosphorylated in proliferating cells. Phosphorylation of cdc34 by the associated kinase maps predominantly to residues 203 and 222. Mutation of cdc34 at ck2-targeted residues, ser-203, ser-222, ser-231, thr-233, and ser-236, abolishes the phosphorylation of cdc34 observed in vivo and markedly shifts nuclearly localized cdc34 to the cytoplasm.
2. RPS6KA1 (Ribosomal protein S6 kinase alpha-1) destabilizes CDC34 by phosphorylation at Thr162 (KGKDREYtDIIRKQV).
  Evidence (PMID 27786305; in vitro): RSK1 phosphorylated Thr162 on UBE2R1.RSK1 induced self-ubiquitination and destabilisation of UBE2R1 by phosphorylation.
3. RNF7 (RING-box protein 2) down-regulates the activity of CDC34 by polyubiquitination.
  Evidence (PMID 10851089; Homo sapiens): SAG was found to be the second family member of Rbx (RING box protein) or ROC (Regulator of cullins) or Hrt that is a component of SCF E3 ubiquitin ligase. Indeed, like ROC1/Rbx1/Hrt1, SAG binds to Cul1 and SAG-Cul1 complex has ubiquitin ligase activity to promote poly-ubiquitination of E2/Cdc34.
4. CSNK2B (Casein kinase II subunit beta) acts, with unknown effect, on CDC34 by phosphorylation at Ser231 (FGDDEDDsGTEES), Thr233 (DDEDDSGtEES), Ser203 (APAPDEGsDLFYDDY), Ser236 (DDSGTEEs), Ser222 (EVEEEADsCFGDDED).
  Evidence (PMID 11546811; Homo sapiens, HeLa cell): CDC34 is specifically phosphorylated in vitro by recombinant CK2 and HeLa nuclear extract at five sites within the carboxyl-terminal 36 amino acids of CDC34.   Mutation of CDC34 at CK2-targeted residues, Ser-203, Ser-222, Ser-231, Thr-233, and Ser-236, abolishes the phosphorylation of CDC34 observed in vivo and markedly shifts nuclearly localized CDC34 to the cytoplasm.
  Evidence (PMID 12037680; Homo sapiens): CDC34 is specifically phosphorylated in vitro by recombinant CK2 and HeLa nuclear extract at five sites within the carboxyl-terminal 36 amino acids of CDC34.   Mutation of CDC34 at CK2-targeted residues, Ser-203, Ser-222, Ser-231, Thr-233, and Ser-236, abolishes the phosphorylation of CDC34 observed in vivo and markedly shifts nuclearly localized CDC34 to the cytoplasm.